A compound

## Properties
  Formula: C19H28O2
  Exact mass: 288.2089
  Mol weight: 288.42

Name of this compound: 17beta-Hydroxy-4-methylestr-4-en-3-one
KEGG compound C15395
Also called: 4-Methyl-19-nortestosterone

## Cross-references
  PubChem: 17396392
  NIKKAJI: J2.794.337C
